Curated chemical-gene interactions, Comparative Toxicogenomics Database
Organism: Mus musculus

Effects on cell and tissue processes:
- the compound inhibits the reaction [15-Hydroxy-11 alpha,9 alpha-(epoxymethano)prosta-5,13-dienoic Acid results in increased vasoconstriction], in Aorta (PMID 23211362)
- the compound results in increased vasodilation, in Aorta (PMID 23211362)
- 4-Aminopyridine inhibits the reaction [the compound results in increased vasodilation], in Aorta (PMID 23211362)
- Glutathione inhibits the reaction [the compound results in increased vasodilation], in Aorta (PMID 23211362)
- Tetraethylammonium inhibits the reaction [the compound results in increased vasodilation], in Aorta (PMID 23211362)

Compound: 1-nitrosocyclohexyl acetate (MeSH C554428)
